MNXR105525: Amino Acid-Polyamine-Organocation (APC)

Reaction: L-alanine (MNXM1105732) [side 1] + L-valine (MNXM199) [side 2] = L-alanine (MNXM1105732) [side 2] + L-valine (MNXM199) [side 1]
Mass and charge balanced. Transport between compartments.
Compounds:
- L-alanine (MNXM1105732; chebi:57972), C3H7NO2, charge 0, SMILES C[C@H]([NH3+])C(=O)[O-]
- L-valine (MNXM199; chebi:57762), C5H11NO2, charge 0, SMILES CC(C)[C@H]([NH3+])C(=O)[O-]
EC numbers: 2.A.3.8.1

The same reaction in each source database:
- BiGG r1568 (Amino Acid-Polyamine-Organocation (APC)): L-Alanine [cytosol] + L-Valine [extracellular] = L-Valine [cytosol] + L-Alanine [extracellular]
- Rhea 74047: L-valine(out) + L-alanine(in) = L-valine(in) + L-alanine(out)
- VMH r1568: L-alanine [extracellular] + L-valine [cytosol] => L-alanine [cytosol] + L-valine [extracellular]
